1,4-phenanthrenequinone
Danio rerio, Comparative Toxicogenomics Database, MeSH C105959

1,4-phenanthrenequinone results in increased expression of protein:
- cyp1a (PMID 29094189)

Effects on cell and tissue processes:
- 1,4-phenanthrenequinone affects chemosensory behavior, in Embryo, Nonmammalian (PMID 29094189)
- [1,4-phenanthrenequinone affects larval behavior] which affects chemosensory behavior (PMID 29094189)
- 1,4-phenanthrenequinone affects larval behavior (PMID 29094189)
- [1,4-phenanthrenequinone affects larval behavior] which affects optomotor response (PMID 29094189)
- 1,4-phenanthrenequinone affects optomotor response, in Embryo, Nonmammalian (PMID 29094189)
